Organism: Mus musculus

Receptors in cell-cell communication lists:
Slc2a1 (Solute carrier family 2, facilitated glucose transporter member 1): listed by MEBOCOST; metabolite transporter
Slc2a10 (Solute carrier family 2, facilitated glucose transporter member 10): listed by MEBOCOST; metabolite transporter
Slc2a12 (Solute carrier family 2, facilitated glucose transporter member 12): listed by MEBOCOST; metabolite transporter
Slc2a2 (Solute carrier family 2, facilitated glucose transporter member 2): listed by MEBOCOST; metabolite transporter
Slc2a3 (Solute carrier family 2, facilitated glucose transporter member 3): listed by MEBOCOST; metabolite transporter
Slc2a4 (Solute carrier family 2, facilitated glucose transporter member 4): listed by MEBOCOST; metabolite transporter
Slc2a6 (Solute carrier family 2, facilitated glucose transporter member 6): listed by MEBOCOST; metabolite transporter
Slc2a7 (Solute carrier family 2, facilitated glucose transporter member 7): listed by MEBOCOST; metabolite transporter
Slc2a8 (Solute carrier family 2, facilitated glucose transporter member 8): listed by MEBOCOST; metabolite transporter
Slc2a9 (Solute carrier family 2, facilitated glucose transporter member 9): listed by MEBOCOST; metabolite transporter

Ligand: D-Glucose